Pathway figure: Proposed interplay between TAG, glycerophospholipids and sphingolipid metabolism
Paper: THE TWISTS AND TURNS OF SPHINGOLIPID PATHWAY IN GLUCOSE REGULATION. Gergana M Deevska, et al. Biochimie. ;93(1):32-38. PMC3006650, F2

Caption: Proposed interplay between TAG, glycerophospholipids and sphingolipid metabolism. De novo synthesis of sphingolipids occurs via SPT in the endoplasmic reticulum. A ceramide transfer protein transports ceramide to the Golgi apparatus, where complex sphingolipids, like SM and glycosphingolipids (not shown) are synthesized. Complex sphingolipids are then transferred to the plasma membrane, which contains more then 75% of the total cellular sphingolipids.The synthesis of both TAG and glycerophospholipid from activated fatty acids follows a common pathway to the formation of DAG. DAG can be used either for TAG synthesis, storage, and secretion or for synthesis of the two main glycerophospholipid classes, phosphatidylcholine (PC) or phosphatidylserine (PS). Metabolically, the sphingolipid, glycerophosoholipid and TAG pathways are linked through SM synthase, shown in the middle of the diagram. Exogenous palmitic acid partitions in a competitive fashion between sphingolipid and TAG pools.DAG and ceramide (boxed in the middle) are bioactive metabolites implicated in down-regulation of insulin signaling cascade. As the diagram indicates, they are in the crossroad of mulltiple pathways and their levels are subject to complex regulation.
